Organism: Mycobacterium bovis (strain BCG / Pasteur 1173P2)

Sub-pathway: (S)-dihydroorotate from bicarbonate
Step 2 of 3: Aspartate carbamoyltransferase catalytic subunit, gene pyrB (BCG_1441), UniProt A1KIG9, EC 2.1.3.2
  carbamoyl phosphate + L-aspartate = N-carbamoyl-L-aspartate + phosphate + H(+) [RHEA:20013]
  Evidence for the pathway: by sequence model

Sub-pathway: orotate from (S)-dihydroorotate (quinone route)
Step 1 of 1: Dihydroorotate dehydrogenase (quinone), gene pyrD (BCG_2156), UniProt A1KKI2, EC 1.3.5.2
  (S)-dihydroorotate + a quinone = orotate + a quinol [RHEA:30187]
  Cofactors: FMN
  Location: Cell membrane; Peripheral membrane protein
  Evidence for the pathway: by sequence model

Sub-pathway: UMP from orotate
Step 1 of 2: Orotate phosphoribosyltransferase, gene pyrE (BCG_0420c), UniProt A1KFK3, EC 2.4.2.10
  orotidine 5'-phosphate + diphosphate = orotate + 5-phospho-alpha-D-ribose 1-diphosphate [RHEA:10380]
  Cofactors: Mg(2+)
  Function: Catalyzes the transfer of a ribosyl phosphate group from 5-phosphoribose 1-diphosphate to orotate, leading to the formation of orotidine monophosphate (OMP).
  Evidence for the pathway: by sequence model
Step 2 of 2: Orotidine 5'-phosphate decarboxylase, gene pyrF (BCG_1446), UniProt A1KIH4, EC 4.1.1.23
  orotidine 5'-phosphate + H(+) = UMP + CO2 [RHEA:11596]
  Evidence for the pathway: by sequence model

Pathway: UMP biosynthesis via de novo pathway (pyrimidine metabolism) in Mycobacterium bovis (strain BCG / Pasteur 1173P2).
